Automatic matches of the figure's words to Homo sapiens gene names (unchecked): TNFRSF18, AATF, MSRB2, ZSWIM2, USF2, TJAP1

Caption: (A) Network illustrates the regulatory relationship between TFs and their target genes in motility pathway. Circles indicate TF proteins, and squares indicate target genes. Red arrows show the binding sites located in the putative promoters of the target genes, establishing the regulatory relationship. Black arrows indicate that we did electrophoretic mobility shift assay (EMSA) validation, demonstrated in panel B. To save space, ‘PA’ is removed in the names of all TFs and their target genes. (B) EMSA validation (head-to-head) for predicted binding of PA3594 to the promoter of flgB. By contrast, the promoter fragment of katB is used as the negative control for P PA3594. Note that the up-shift bands of DNA in gel were observed in the experiment. The fragments of negative control DNA showed no binding to PA3594. The TF motif of PA3594 is shown in the upper panel of EMSA. Arrows indicate half-sites in dimeric binding.
Paper: An atlas of the binding specificities of transcription factors in Pseudomonas aeruginosa directs prediction of novel regulators in virulence. Tingting Wang, et al. eLife. 2021;10:e61885. PMC8041468, SF2_6
Pathway figure: Transcriptional regulation in motility pathway
